Pathway: UDP-N-acetyl-alpha-D-glucosamine biosynthesis
Organism: Campylobacter curvus (strain 525.92)

Class: Nucleotide-sugar biosynthesis

Sub-pathway: N-acetyl-alpha-D-glucosamine 1-phosphate from alpha-D-glucosamine 6-phosphate (route II)
Step 2 of 2: Bifunctional protein GlmU, gene glmU (Ccur92_08380), UniProt A7GY50, EC 2.7.7.23, 2.3.1.157
  alpha-D-glucosamine 1-phosphate + acetyl-CoA = N-acetyl-alpha-D-glucosamine 1-phosphate + CoA + H(+) [RHEA:13725]
  N-acetyl-alpha-D-glucosamine 1-phosphate + UTP + H(+) = UDP-N-acetyl-alpha-D-glucosamine + diphosphate [RHEA:13509]
  Cofactors: Mg(2+)
  Location: Cytoplasm
  Evidence for the pathway: by sequence model

Sub-pathway: UDP-N-acetyl-alpha-D-glucosamine from N-acetyl-alpha-D-glucosamine 1-phosphate
Step 1 of 1: Bifunctional protein GlmU, gene glmU (Ccur92_08380), UniProt A7GY50, EC 2.7.7.23, 2.3.1.157
  alpha-D-glucosamine 1-phosphate + acetyl-CoA = N-acetyl-alpha-D-glucosamine 1-phosphate + CoA + H(+) [RHEA:13725]
  N-acetyl-alpha-D-glucosamine 1-phosphate + UTP + H(+) = UDP-N-acetyl-alpha-D-glucosamine + diphosphate [RHEA:13509]
  Cofactors: Mg(2+)
  Location: Cytoplasm
  Evidence for the pathway: by sequence model
